Reactions of EC class 2.7.6 outside named pathways (BKMS-react)

1. ATP + nucleoside 5'-phosphate = AMP + 5'-phosphonucleoside 3'-diphosphate
   enzyme: nucleotide diphosphokinase (EC 2.7.6.4)
   note: natural substrates, nucleotide
   ids: KEGG R03258; MetaCyc NUCLEOTIDE-PYROPHOSPHOKINASE-RXN; BRENDA BR48077
2. 6-hydroxymethyl-7,8-dihydropterin + MgATP2- = 6-hydroxymethyl-7,8-dihydropterin diphosphate + MgAMP
   enzyme: 2-amino-4-hydroxy-6-hydroxymethyldihydropteridine diphosphokinase (EC 2.7.6.3)
   note: natural substrates
   ids: BRENDA BS386165
3. ATP + 6-hydroxymethyl-7,8-dihydropteridine = AMP + 6-hydroxymethyl-7,8-dihydropteridine diphosphate
   enzyme: 2-amino-4-hydroxy-6-hydroxymethyldihydropteridine diphosphokinase (EC 2.7.6.3)
   note: natural substrates
   ids: BRENDA BS358316